Regulated entity: EDN1
Type: protein
Organism: Homo sapiens
Identifier: P05305
Protein name: Endothelin-1

Curated causal relations that act on it:
1. UVB radiation (stimulus) up-regulates EDN1 (indirect).
  Evidence (PMID 9767234; Homo sapiens): UVB can stimulate the synthesis of IL-1, TNF-a and ET-1, and other cytokines by keratinocytes.
2. CMA1 (Chymase) up-regulates the activity of EDN1 by cleavage at Tyr83 (TPEHVVPyGLGSPRS).
  Evidence (PMID 9257865; Homo sapiens, mast cell): Chymase from human mast cells selectively cleaved big endothelins (ETs) at the Tyr31-Gly32 bond and produced novel trachea-constricting 31-amino acid-length endothelins, ETs(1-31), without any further degradation products.
3. VEZF1 (Vascular endothelial zinc finger 1) increases the expression of EDN1 by transcriptional regulation.
  Evidence (PMID 11504723; Mus musculus, heart endothelial cell): Vascular endothelial zinc finger 1 (Vezf1)/DB1 is a recently identified zinc finger-containing protein that is expressed specifically within endothelial cells during development. In this report, we demonstrate that Vezf1/DB1 is a nuclear localizing protein that potently and specifically activates transcription mediated by the human endothelin-1 promoter, in a Tax-independent manner, in transient transfection assays. Regulation of endothelin-1 promoter activity by Vezf1/DB1 provides a mechanism for endothelin-1 expression in the vascular endothelium during development and to maintain vascular tone
4. HBA1 (Hemoglobin subunit alpha) down-regulates the activity of EDN1 (indirect).
  Evidence (PMID 8573884; Homo sapiens; Regulation of localization): Hb inhibitory activity toward ET-1 production might be related to Hb mediated endothelial oxidative injury.
5. HBB (Hemoglobin subunit beta) down-regulates the activity of EDN1 (indirect).
  Evidence (PMID 8573884; Homo sapiens; Regulation of localization): Hb inhibitory activity toward ET-1 production might be related to Hb mediated endothelial oxidative injury.